SynGO synapse annotation of Rnf138
Organism: Rattus norvegicus
Type: Gene Ontology causal activity model
Rationale: "Figure 2A shows that, in rat forebrain lysates, endogenous RNF138 was coimmunoprecipitated with CaV2.1, consistent with the idea that the two molecules coexist in the same protein complex in native neurons." "As depicted in Figure 2B, both RNF138 and CaV2.1 are highly enriched in the SPM fraction, as well as in the SPM subfractions PSD I and PSD II, implying a colocalization of the two proteins at presynaptic and postsynaptic compartments." "Compared with CaV2.1, RNF138 displays a diffuse immunofluorescence pattern in both axonal and dendrosomatic regions (Fig. 2E, right). Nevertheless, like CaV2.1, RNF138 also shows prominent patterns of punctate staining at presynaptic and postsynaptic sites. Furthermore, CaV2.1 and RNF138 display quantitatively comparable colocalization with the synaptic proteins synaptophysin and PSD-95 (Fig. 2F).". Experimental description: M&M: "Forebrains from adult Sprague Dawley rats (RRID:RGD_5508397) were homogenized ..." antibody: rabbit anti-RNF138 (1:200; Abcam catalog #ab92730, RRID:AB_2238719) constructs: "cDNAs for human RNF128 and RNF138, as well as rat RNF138, were subcloned into the pcDNA3-Myc vector (Invitrogen)."
Gene products: Rnf138

Annotated activities:
1. activity of Rnf138 [cell fractionation, cell-based assay, confocal microscopy, immunodetection assay, qualitative western immunoblotting: PMID 28167673]
   occurs in: presynapse (part of glutamatergic synapse (part of cerebral cortex)) [PMID 28167673]
2. activity of Rnf138 [cell fractionation, cell-based assay, confocal microscopy, immunodetection assay, qualitative western immunoblotting: PMID 28167673]
   occurs in: presynapse (part of forebrain) [PMID 28167673]